Curated chemical-gene interactions, Comparative Toxicogenomics Database
Organism: Homo sapiens

The compound results in decreased expression of mRNA:
- ABL1, ANKRD17, ATM, BRCA1, BTG2, CHEK2, DMC1, ERCC1, ERCC2, FEN1, GADD45A, GADD45G, GTF2H2, HUS1, IGHMBP2, MAP3K20, MAPK12, MLH3, MRE11, MSH3, MUTYH, N4BP2, NBN, OGG1, PMS2, PNKP, PPP1R15A, PRKDC, RAD50, RAD51, RAD51B, RAD9A, REV1, SESN1, SMC1A, TP73, TREX1, XRCC2, XRCC3 (PMID 24792648)
- CDK1, PARP1 (PMID 38779996)
- BCL2 (PMID 29174417)

The compound results in increased expression of mRNA:
- BID, CASP8, TP53 (PMID 38779996)
- CDK7, XRCC3 (PMID 24792648)
- BAX (PMID 29174417)

The compound results in increased activity of protein:
- CASP3 (PMID 24792648)
- CASP9 (PMID 29174417)

The compound results in increased cleavage of protein:
- CASP9 (PMID 38779996)
- PARP1 (PMID 24792648)

The compound results in decreased activity of protein:
- CAT (PMID 38779996)
- CYP1A2 (PMID 26091900)

The compound results in increased expression of protein:
- CYCS (PMID 38779996)

The compound results in decreased expression of protein:
- P4HB (PMID 38779996)

Interactions in context:
- CYP1A2 protein affects the oxidation of the compound (PMID 12523956)
- Glutathione inhibits the reaction [the compound results in decreased activity of CYP1A2 protein] (PMID 26091900)
- CYP3A4 protein affects the oxidation of the compound (PMID 12523956)

Effects on cell and tissue processes:
- the compound affects apoptotic process, in MCF-7 Cells (PMID 38779996)
- the compound results in increased apoptotic process, in K562 Cells (PMID 24792648)
- the compound affects cell death, in Breast, Epithelial Cells, Cell Line (PMID 29174417)
- the compound results in increased cell death, in Breast, Cell Line, Tumor (PMID 29174417)
- the compound results in decreased cell population proliferation, in K562 Cells (PMID 24792648)
- the compound affects glucose import, in MCF-7 Cells (PMID 38779996)
- [the compound affects glucose import] which results in decreased import of 2-(N-(7-nitrobenz-2-oxa-1,3-diazol-4-yl)amino)-2-deoxyglucose, in MCF-7 Cells (PMID 38779996)
- the compound results in increased glutathione transferase activity, in MCF-7 Cells (PMID 38779996)
- the compound results in increased lactate dehydrogenase activity, in MCF-7 Cells, Extracellular Fluid (PMID 38779996)
- the compound results in increased lipid oxidation, in MCF-7 Cells (PMID 38779996)
- [the compound results in increased lipid oxidation] which results in increased abundance of Malondialdehyde, in MCF-7 Cells (PMID 38779996)
- the compound affects mitotic cell cycle process, in MCF-7 Cells (PMID 38779996)
- the compound results in increased reactive oxygen species biosynthetic process, in Breast, Cell Line, Tumor (PMID 29174417)
- the compound results in increased reactive oxygen species metabolic process, in MCF-7 Cells (PMID 38779996)
- [the compound results in increased reactive oxygen species metabolic process] which results in increased abundance of Reactive Oxygen Species, in MCF-7 Cells, Intracellular Space (PMID 38779996)
- the compound affects regulation of membrane potential, in K562 Cells (PMID 24792648)
- the compound affects regulation of mitochondrial membrane potential, in Breast, Cell Line, Tumor (PMID 29174417)
- the compound results in increased release of cytochrome c from mitochondria, in K562 Cells (PMID 24792648)
- the compound results in decreased superoxide dismutase activity, in MCF-7 Cells (PMID 38779996)
- the compound results in decreased wound healing, spreading of cells, in MCF-7 Cells (PMID 38779996)

Compound: myristicin (MeSH C005246)
